Ergosterol biosynthesis pathway, highlighting the differences in terms of individual gene regulation
Assessing regulatory features of the current transcriptional network of Saccharomyces cerevisiae. Pedro T. Monteiro, et al. Sci Rep. 2020;10:17744. PMC7575604, F4

Ergosterol biosynthesis pathway, highlighting the differences in terms of individual gene regulation. Proteins in red, blue or black are encoded by genes whose transcriptional in-degree lays within the 10–25, 5–9 or bins, respectively. In grey, ERG7 is not part of the B&E network.

Possible Homo sapiens genes, matched automatically to the figure's text: ERG28
